MNXR164570: reaction in the MetaNetX namespace

Reaction: a [reduced DsbD protein] [side 1] + a [DsrC protein] with an intramolecular disulfide bond [side 2] = an [oxidized DsbD protein] [side 1] + a [DsrC protein]-dithiol [side 2]
Mass and charge balanced. Transport between compartments.
Compounds:
- a [reduced DsbD protein] (MNXM1089861; metacycM:a-reduced-DsbD-protein), C10H14N4O4S2*4, charge 0, SMILES [*]N[C@@H](CS)C(=O)N[C@@H]([*])C(=O)N[C@@H]([*])C(=O)N[C@@H](CS)C([*])=O
- a [DsrC protein] with an intramolecular disulfide bond (MNXM727364; metacycM:DsrC-disulfide-form), C6H8N2O2S2*3, charge 0, SMILES [*]N[C@H]1CSSC[C@@H](C([*])=O)N[*]C1=O
- an [oxidized DsbD protein] (MNXM1089865; metacycM:an-oxidized-DsbD-protein), C10H12N4O4S2*4, charge 0, SMILES [*]N[C@H]1CSSC[C@@H](C([*])=O)NC(=O)[C@H]([*])NC(=O)[C@H]([*])NC1=O
- a [DsrC protein]-dithiol (MNXM727374; metacycM:DsrC-L-Cysteine), C6H10N2O2S2*3, charge 0, SMILES [*]N[C@@H](CS)C(=O)[*]N[C@@H](CS)C([*])=O

The same reaction in each source database:
- MetaCyc RXN-20057: an [oxidized DsbD protein] [CCO-MEMBRANE] + two reduced cysteine residues in a protein [outside] <= a [reduced DsbD protein] [CCO-MEMBRANE] + an intra-protein disulfide bond [outside]
